1,2-Dihydro-beta-NAD
KEGG compound C21423

[Reactions]
* 1,2-Dihydro-beta-NAD + H+ + Oxygen <=> NAD+ + Hydrogen peroxide (R11504, EC 1.6.3.5)
